EC 3.5.2.2: dihydropyrimidinase (BRENDA) (part 4 of 6)
Reaction: 5,6-dihydrouracil + H2O = 3-ureidopropanoate

Xu, Z.; Liu, Y.; Yang, Y.; Jiang, W.; Arnold, E.; Ding, J. Crystal structure of D-hydantoinase from Burkholderia pickettii at a resolution of 2.7 Angstroms: insights into the molecular basis of enzyme thermostability (2003), J. Bacteriol., 185, 4038-4049.
Organisms: Ralstonia pickettii
Substrates and products: DL-hydroxyphenylhydantoin + H2O -> N-carbamoyl-D-hydroxyphenylglycine
Metals and ions: Co2+ (stimulates); Fe2+ (stimulates); Mn2+ (stimulates); Ni2+ (stimulates); Zn2+ (stimulates)
Specific activity: 0.00113 µmol/min/mg
Subunits: dimer (2 * 52000, reducing and nonreducing SDS-PAGE); dimer (2 * 52253, mass spectrometric analysis)
Molecular weight: 52000 Da (2 * 52000, reducing and nonreducing SDS-PAGE); 52253 Da (2 * 52253, mass spectrometric analysis); 105000 Da (gel filtration); 110000 Da (dynamic light scattering analysis)
pH optimum: 8
Temperature optimum: 50 °C
Thermal stability: 40 °C (30 min, stable); 50 °C (30 min, 11% loss of activity in absence of metal ions or in presence of Co2+ or Mn2+); 60 °C (30 min, 65% loss of activity in absence of metal ions, 20% loss of activity in presence of Co2+ or Mn2+); 70 °C (30 min, complete loss of activity above, in absence of metal ions. 85% loss of activity in presence of Co2+ or Mn2+)
Crystal structure: hanging-drop vapour-diffusion method, crystal structure at 2.7 A resolution
Cloning: expression in Escherichia coli
Application: synthesis (industrial enzyme, that is widely used in the production of D-amino acids which are precursors for semisynthesis of antibiotics, peptides, and pesticides)
Names used: D-HYD

Arcuri, M.B.; Sabino, S.J.; Antunes, O.A.C.; Oestreicher, E.G. On the mechanism of hydrolysis of hydantoins by D-hydantoinase from Vigna angularis: inhibition studies (2003), J. Mol. Catal. B, 21, 107-111.
Organisms: Vigna angularis
Inhibitors (-): rac-5-methyl-5-phenylhydantoic acid (competitive)
Ki: 1.28 mM for rac-5-methyl-5-phenylhydantoic acid

Huang, C.Y.; Chao, Y.P.; Yang, Y.S. Purification of industrial hydantoinase in one chromatographic step without affinity tag (2003), Protein Expr. Purif., 30, 134-139.
Organisms: Agrobacterium tumefaciens, Agrobacterium tumefaciens NRRL B11291
Protein: NRRL B11291 [Agrobacterium tumefaciens, Agrobacterium tumefaciens NRRL B11291]
Substrates and products: 5-leucinyl-hydantoin + H2O -> ? [Agrobacterium tumefaciens, Agrobacterium tumefaciens NRRL B11291]; dihydrouracil + H2O -> 3-ureidopropionate [Agrobacterium tumefaciens, Agrobacterium tumefaciens NRRL B11291]; hydantoin + H2O -> hydantoic acid [Agrobacterium tumefaciens, Agrobacterium tumefaciens NRRL B11291]; phthalimide + H2O -> ? (low activity) [Agrobacterium tumefaciens, Agrobacterium tumefaciens NRRL B11291]
Specific activity: 0.0425 µmol/min/mg [Agrobacterium tumefaciens]
Purification: recombinant enzyme from Escherichia coli, purification in one chromatographic step without affinity tag [Agrobacterium tumefaciens]
Names used: hydantoinase [Agrobacterium tumefaciens]

Ikemi, M. Industrial chemicals: enzymic transformation by recombinant microbes (1994), Bioprocess Technol., 19, 797-813.
Organisms: Brevibacillus brevis
Substrates and products: D-5(p-hydroxybenzyl)-hydantoin + H2O -> N-carbamoyl-D-tyrosine
pH optimum: 8
Application: synthesis (production of D-N-carbamoyl amino acid)

Dobritzsch, D.; Andersen, B.; Piskur, J. Crystallization and X-ray diffraction analysis of dihydropyrimidinase from Saccharomyces kluyveri (2005), Acta Crystallogr. Sect. F, 61, 359-362.
Organisms: Lachancea kluyveri
Subunits: homotetramer (4 * 62300, His8-tagged protein)
Molecular weight: 62300 Da (4 * 62300, His8-tagged protein)
Storage: -20°C, Tris buffer, pH 7.5, shorter times; -80°C, Tris buffer, pH 7.5, longer times
Crystal structure: hangin-drop vapour-diffusion method
Cloning: expression as His8-tagged protein in Escherichia coli BL21
Purification: gel filtration
Names used: DHPase

Lohkamp, B.; Andersen, B.; Piskur, J.; Dobritzsch, D. Purification, crystallization and X-ray diffraction analysis of dihydropyrimidinase from Dictyostelium discoideum (2005), Acta Crystallogr. Sect. F, 62, 36-38.
Organisms: Dictyostelium discoideum
Molecular weight: 58200 Da
Storage: -80°C, phosphate buffer, pH 7.0, 10% (v/v) glycerol
Crystal structure: by vapour-diffusion method with sitting drops
Cloning: overexpression as His8-tagged fusion protein in Escherichia coli BL21
Purification: gel filtration, metal-affinity chromatography
Names used: DHPase

Arcuri, M.B.; Antunes, O.A.; Machado, S.P.; Almeida, C.H.; Oestreicher, E.G. Stability of immobilized D-hydantoinase from Vigna angularis and repeated cycles of highly enantioenriched production of N-carbamoyl-D-phenylglycines (2004), Amino Acids, 27, 69-74.
Organisms: Vigna angularis
Substrates and products: rac-5-p-fluorophenylhydantoin + H2O -> ? (immobilized enzyme (linked to aminopropyl glass beads) converts 100%); rac-5-p-trifluoromethylphenylhydantoin + H2O -> ? (immobilized enzyme (linked to aminopropyl glass beads) converts 87%); rac-5-phenylhydantoin + H2O -> N-carbamoyl-D-phenylglycine (immobilized enzyme (linked to aminopropyl glass beads) converts 100%)
pH stability: immobilized enzyme is significantly inactivated at pH 10 and pH 8.0; 9 (immobilized enzyme is completely stable)
Thermal stability: 70 °C (free enzyme loses 60% of activity in 10 min, immobilized enzyme retains full activity)
Storage: -5°C, H3BO3/KCl buffer, pH 9.0
Names used: D-hydantoinase

Lin, L.L.; Hsu, W.H.; Hsu, W.Y.; Kan, S.C.; Hu, H.Y. Phylogenetic analysis and biochemical characterization of a thermostable dihydropyrimidinase from alkaliphilic Bacillus sp. TS-23 (2005), Antonie van Leeuwenhoek, 88, 189-197.
Organisms: Agrobacterium tumefaciens, Bacillus sp. (in: firmicutes), Bacillus sp. (in: firmicutes) TS-23, Geobacillus stearothermophilus, Pseudomonas putida, Ralstonia pickettii, Streptomyces coelicolor, Thermus sp., Salmonella enterica subsp. enterica serovar Typhimurium, Brevibacillus agri, Oryza sativa
Protein: hyuA (Q44184) [Agrobacterium tumefaciens]; Q56S49 (TS-23) [Bacillus sp. (in: firmicutes), Bacillus sp. (in: firmicutes) TS-23]; Q45515 [Geobacillus stearothermophilus]; dht (Q59699) [Pseudomonas putida]; hyuA (Q8VTT5) [Ralstonia pickettii]; hyuA (O69809) [Streptomyces coelicolor]
Substrates and products: 5,6-dihydrouracil + H2O -> ? (highest activity of the EDTA-dialyzed/Co2+-substituted enzyme) [Bacillus sp. (in: firmicutes), Bacillus sp. (in: firmicutes) TS-23]; DL-5(2-(methylthio)-ethyl)hydantoin + H2O -> ? (EDTA-dialyzed/Co2+-substituted enzyme) [Bacillus sp. (in: firmicutes), Bacillus sp. (in: firmicutes) TS-23]; DL-p-hydroxyphenylhydantoin + H2O -> ? (EDTA-dialyzed/Co2+-substituted enzyme) [Bacillus sp. (in: firmicutes), Bacillus sp. (in: firmicutes) TS-23]; hydantoin + H2O -> ? (lowest activity of the EDTA-dialyzed/Co2+-substituted enzyme) [Bacillus sp. (in: firmicutes), Bacillus sp. (in: firmicutes) TS-23]
Metals and ions: Co2+ (high stimulation, stimulates enzyme activity most effectively) [Bacillus sp. (in: firmicutes)]; Cu2+ (low stimulation) [Bacillus sp. (in: firmicutes)]; Mn2+ (high stimulation) [Bacillus sp. (in: firmicutes)]; no stimulation with Mg2+, Ni2+, Ca2+ and Fe2+ [Bacillus sp. (in: firmicutes)]; Zn2+ (low stimulation) [Bacillus sp. (in: firmicutes)]
KM: 2.4 mM for dihydrouracil [Bacillus sp. (in: firmicutes)]; 5 mM for hydantoin [Bacillus sp. (in: firmicutes)]
kcat: 3.04 s-1 for hydantoin [Bacillus sp. (in: firmicutes)]; 6.2 s-1 for dihydrouracil [Bacillus sp. (in: firmicutes)]
Specific activity: 0.17 µmol/min/mg (EDTA-dialyzed/Co2+-substituted enzyme incubated with hydantoin as substrate) [Bacillus sp. (in: firmicutes)]; 0.36 µmol/min/mg (EDTA-dialyzed enzyme incubated with Fe2+ with DL-p-hydroxyphenylhydantoin as substrate) [Bacillus sp. (in: firmicutes)]; 0.46 µmol/min/mg (EDTA-dialyzed enzyme incubated with Ca2+ with DL-p-hydroxyphenylhydantoin as substrate) [Bacillus sp. (in: firmicutes)]; 0.49 µmol/min/mg (EDTA-dialyzed enzyme incubated with Ni2+ with DL-p-hydroxyphenylhydantoin as substrate) [Bacillus sp. (in: firmicutes)]; 0.52 µmol/min/mg (EDTA-dialyzed enzyme with D,L-p-hydroxyphenylhydantoin as substrate) [Bacillus sp. (in: firmicutes)]; 0.54 µmol/min/mg (EDTA-dialyzed enzyme incubated with Mg2+ with DL-p-hydroxyphenylhydantoin as substrate) [Bacillus sp. (in: firmicutes)]; 0.62 µmol/min/mg (EDTA-dialyzed/Co2+-substituted enzyme incubated with DL-5(2-(methylthio)-ethyl)hydantoin as substrate) [Bacillus sp. (in: firmicutes)]; 0.68 µmol/min/mg (EDTA-dialyzed enzyme incubated with Cu2+ with DL-p-hydroxyphenylhydantoin as substrate) [Bacillus sp. (in: firmicutes)]; 0.73 µmol/min/mg (EDTA-dialyzed enzyme incubated with Zn2+ with DL-p-hydroxyphenylhydantoin as substrate) [Bacillus sp. (in: firmicutes)]; 1.69 µmol/min/mg (EDTA-dialyzed/Co2+-substituted enzyme incubated with DL-p-hydroxyphenylhydantoin as substrate) [Bacillus sp. (in: firmicutes)]; 2.38 µmol/min/mg (EDTA-dialyzed enzyme incubated with Mn2+ with DL-p-hydroxyphenylhydantoin as substrate) [Bacillus sp. (in: firmicutes)]; 3.56 µmol/min/mg (EDTA-dialyzed/Co2+-substituted enzyme incubated with dihydrouracil as substrate) [Bacillus sp. (in: firmicutes)]; 3.6 µmol/min/mg (EDTA-dialyzed enzyme incubated with Co2+ with DL-p-hydroxyphenylhydantoin as substrate) [Bacillus sp. (in: firmicutes)]
Molecular weight: 52000 Da (SDS-PAGE corresponding well with calculated mass of the affinity-tagged translational product of the dhp gene) [Bacillus sp. (in: firmicutes)]
pH optimum: 8 (DL-p-hydroxyphenylhydantoin as substrate) [Bacillus sp. (in: firmicutes)]
pH range: 7-9 (DL-p-hydroxyphenylhydantoin as substrate) [Bacillus sp. (in: firmicutes)]
Temperature optimum: 60 °C (DL-p-hydroxyphenylhydantoin as substrate) [Bacillus sp. (in: firmicutes)]
Temperature range: 50-80 °C (DL-p-hydroxyphenylhydantoin as substrate) [Bacillus sp. (in: firmicutes)]
Storage: 50°C, 10 days [Bacillus sp. (in: firmicutes)]
Cloning: overexpression of His6-tagged DHP in Escherichia coli Novablue cells [Bacillus sp. (in: firmicutes)]
Purification: by immobilized metal affinity chromatography [Bacillus sp. (in: firmicutes)]
Names used: DHP [Salmonella enterica subsp. enterica serovar Typhimurium, Brevibacillus agri, Bacillus sp. (in: firmicutes), Geobacillus stearothermophilus, Thermus sp., Ralstonia pickettii, Agrobacterium tumefaciens, Pseudomonas putida, Streptomyces coelicolor, Oryza sativa]

Matcher, G.F.; Burton, S.G.; Dorrington, R.A. Mutational analysis of the hydantoin hydrolysis pathway in Pseudomonas putida RU-KM3S (2004), Appl. Microbiol. Biotechnol., 65, 391-400.
Organisms: Pseudomonas putida, Pseudomonas putida RU-KM3S
Protein: dht (Q59699) [Pseudomonas putida, Pseudomonas putida RU-KM3S]
Substrates and products: 5,6-dihydrouracil + H2O -> ? (2.35fold elevated hydantoinase activity in uninduced mutant cells compared with the wild type, but equivalent enzyme activity in induced mutant and wild type cells) [Pseudomonas putida, Pseudomonas putida RU-KM3S]; 5-fluorouracil + H2O -> 2-fluoro-3-ureidopropionic acid (growth of GMP1 and GMP2 mutants but not of wild-type RU-KM3S, mutants independent of inducer) [Pseudomonas putida, Pseudomonas putida RU-KM3S]; 5-fluorouracil + hydantoin -> 2-fluoro-3-ureidopropionic acid + ? (growth of GMP1 and GMP2 mutants and wild-type RU-KM3S) [Pseudomonas putida, Pseudomonas putida RU-KM3S]; D-methylhydantoin + H2O -> ? (1.57fold elevated hydantoinase activity in uninduced mutant cells compared with the wild type, but equivalent enzyme activity in induced mutant and wild type cells) [Pseudomonas putida, Pseudomonas putida RU-KM3S]; hydantoin + H2O -> N-carbamoyl glycine (4fold elevated hydantoinase activity in uninduced mutant cells compared with the wild type, but equivalent enzyme activity in induced mutant and wild type cells) [Pseudomonas putida, Pseudomonas putida RU-KM3S]
Names used: DHP [Pseudomonas putida]; Dihydropyrimidinase [Pseudomonas putida]; hydantoinase [Pseudomonas putida]

Suzuki, S.; Takenaka, Y.; Onishi, N.; Yokozeki, K. Molecular cloning and expression of the hyu genes from Microbacterium liquefaciens AJ 3912, responsible for the conversion of 5-substituted hydantoins to alpha-amino acids, in Escherichia coli (2005), Biosci. Biotechnol. Biochem., 69, 1473-1482.
Organisms: Microbacterium liquefaciens, Microbacterium liquefaciens AJ3912, Paenarthrobacter aurescens
Protein: AJ3912 [Microbacterium liquefaciens, Microbacterium liquefaciens AJ3912]; lhyD (P81006) [Paenarthrobacter aurescens]
Substrates and products: D-benzylhydantoin -> D-N-carbamoylphenylalanine [Microbacterium liquefaciens, Microbacterium liquefaciens AJ3912]; L-benzylhydantoin -> L-N-carbamoylphenylalanine [Microbacterium liquefaciens, Microbacterium liquefaciens AJ3912]
Specific activity: 0.07 µmol/min/mg (substrate D-benzylhydantoin) [Microbacterium liquefaciens]; 0.37 µmol/min/mg (substrate L-benzylhydantoin) [Microbacterium liquefaciens]
Molecular weight: 49880 Da (calculated from sequence data) [Microbacterium liquefaciens]
Cloning: expression in Escherichia coli JM109 [Microbacterium liquefaciens]
Names used: hydantoinase [Microbacterium liquefaciens, Paenarthrobacter aurescens]; hyuH [Microbacterium liquefaciens]

Shi, Y; Zhao, L.; Niu, L.; Feng, X.; Yuan, J. Gene sequence, soluble expression and homologous comparison of a D-hydantoinase from Pseudomonas putida YZ-26 (2005), Chem. Res. Chin. Univ., 21, 552-557.
Organisms: Pseudomonas putida, Pseudomonas putida YZ-26
Protein: Q6TTR0 [Pseudomonas putida, Pseudomonas putida YZ-26]
Substrates and products: hydantoin + H2O -> N-carbamoylglycine [Pseudomonas putida, Pseudomonas putida YZ-26]
Subunits: monomer [Pseudomonas putida]
Molecular weight: 52040 Da (MALDI-TOF mass spectromety) [Pseudomonas putida]
Cloning: expressed by pET-HDT/Escherichia coli BL21 [Pseudomonas putida]
Purification: by ammonium sulfate fractionation, Phenyl-Sepharose hydrophobic interaction chromatography and Sephacryl S-200 gel filtration [Pseudomonas putida]
Names used: D-hydantoinase [Pseudomonas putida]

Werner, M.; Vasquez, F.J.; Fritz, C.; Vielhauer, O.; Siemann-Herzberg, M.; Altenbucher, J.; Syldatk, C. Cloning of D-specific hydantoin utilization genes from Arthrobacter crystallopoietes (2004), Eng. Life Sci., 4, 563-572.
Organisms: Arthrobacter crystallopoietes, Arthrobacter crystallopoietes DSM 20117, Geobacillus stearothermophilus
Protein: Q84FR6 (strain DSM20117) [Arthrobacter crystallopoietes, Arthrobacter crystallopoietes DSM 20117]; Q45515 [Geobacillus stearothermophilus]
Metals and ions: Co2+ (increases activity, when DL-benzyl-hydantoin is used as substrate) [Arthrobacter crystallopoietes]; no increase of activity by Fe2+, Mg2+ and Mn2+ [Arthrobacter crystallopoietes]; Zn2+ (increases activity, when DL-benzyl-hydantoin is used as substrate) [Arthrobacter crystallopoietes]
Specific activity: 5.93 µmol/min/mg (purified recombinant enzyme from Escherichia coli JM109pJAVI2) [Arthrobacter crystallopoietes]
Molecular weight: 49290 Da (calculated from sequence data) [Arthrobacter crystallopoietes]; 54000 Da (purified enzyme) [Arthrobacter crystallopoietes]; 55000 Da (recombinant enzyme, SDS-PAGE) [Arthrobacter crystallopoietes]
Storage: -20°C, lactate medium [Arthrobacter crystallopoietes]
Cloning: expression in Escherichia coli JM109 [Arthrobacter crystallopoietes]
Purification: enzyme from wild type 19.8fold purified after MonoQ chromatography, recombinant enzyme from Escherichia coli JM109pJAVI2 90% purified by Strep-tag technology [Arthrobacter crystallopoietes]
Application: useful for industrial production of enantiomerically pure D-amino acids [Arthrobacter crystallopoietes]
Names used: D-hydantoinase [Geobacillus stearothermophilus, Arthrobacter crystallopoietes]; hydantoinase [Geobacillus stearothermophilus, Arthrobacter crystallopoietes]; hyuH [Arthrobacter crystallopoietes]

Wu, S.; Yang, L.; Liu, Y.; Zhao, G.; Wang, J.; Sun, W. Enzymatic production of D-p-hydroxyphenylglycine from DL-5-hydroxyphenylhydantoin by Sinorhizobium morelense S-5 (2005), Enzyme Microb. Technol., 36, 520-526.
Organisms: Ensifer adhaerens, Ensifer adhaerens S-5
Substrates and products: DL-5-p-hydroxyphenylhydantoin + H2O -> D-p-hydroxyphenylglycine (hydantoinase and carbamylase involved) [Ensifer adhaerens, Ensifer adhaerens S-5]
Specific activity: 0.084 µmol/min/mg (DL-5-p-hydroxyphenylhydantoin conversion) [Ensifer adhaerens]; 0.085 µmol/min/mg (DL-5-p-hydroxyphenylhydantoin conversion induced by DL-5-(1-methylpropyl)hydantoin) [Ensifer adhaerens]; 0.091 µmol/min/mg (DL-5-p-hydroxyphenylhydantoin conversion induced by DL-hydantoin-5-acetic acid) [Ensifer adhaerens]; 0.216 µmol/min/mg (DL-5-p-hydroxyphenylhydantoin conversion induced by DL-5-methylhydantoin) [Ensifer adhaerens]; 0.225 µmol/min/mg (DL-5-p-hydroxyphenylhydantoin conversion induced by DL-5-hydroxymethylhydantoin) [Ensifer adhaerens]; 0.377 µmol/min/mg (DL-5-p-hydroxyphenylhydantoin conversion induced by hydantoin) [Ensifer adhaerens]; 0.385 µmol/min/mg (DL-5-p-hydroxyphenylhydantoin conversion induced by DL-5-p-hydroxyphenylhydantoin) [Ensifer adhaerens]; 0.635 µmol/min/mg (DL-5-p-hydroxyphenylhydantoin conversion induced by DL-5-phenylhydantoin) [Ensifer adhaerens]; 0.826 µmol/min/mg (DL-5-p-hydroxyphenylhydantoin conversion induced by DL-5-phenylpropylhydantoin) [Ensifer adhaerens]; 0.89 µmol/min/mg (DL-5-p-hydroxyphenylhydantoin conversion induced by DL-5-methylthiethylhydantoin) [Ensifer adhaerens]; 1.128 µmol/min/mg (DL-5-p-hydroxyphenylhydantoin conversion induced by DL-5-isobutylhydantoin) [Ensifer adhaerens]; 1.286 µmol/min/mg (DL-5-p-hydroxyphenylhydantoin conversion induced by DL-5-benylhydantoin) [Ensifer adhaerens]; 1.591 µmol/min/mg (DL-5-p-hydroxyphenylhydantoin conversion induced by DL-5-(2-indolymethyl)hydantoin) [Ensifer adhaerens]
pH optimum: 8.2 (resting cells) [Ensifer adhaerens]
Temperature optimum: 45 °C (resting cells) [Ensifer adhaerens]
Names used: hydantoinase [Ensifer adhaerens]

Rawls, J.M. Analysis of pyrimidine catabolism in Drosophila melanogaster using epistatic interactions with mutations of pyrimidine biosynthesis and beta-alanine metabolism (2006), Genetics, 172, 1665-1674.
Organisms: Arabidopsis thaliana, Caenorhabditis elegans, Dictyostelium discoideum, Drosophila melanogaster, Drosophila melanogaster EP(3)3238, Lachancea kluyveri, Mus musculus, Pseudomonas aeruginosa
Protein: PYD2 (Q9FMP3) [Arabidopsis thaliana]; dhp-2 (Q18677), dhp-1 (Q21773) (dhp-2 (Q18677): DHP-2; dhp-1 (Q21773): DHP-1) [Caenorhabditis elegans]; pyd2 (Q55DL0) [Dictyostelium discoideum]; CRMP (Q2XST3), CRMP (Q8IPQ2) (CRMP (Q2XST3): mutant supA4; CRMPsup mutants; CRMP (Q8IPQ2): CRMPsup mutants) [Drosophila melanogaster, Drosophila melanogaster EP(3)3238]; PYD2 (Q9P903) [Lachancea kluyveri]; Dpys (Q9EQF5) [Mus musculus]; dht (Q9I676) [Pseudomonas aeruginosa]
Substrates and products: at 0 and 0.01 mM dietary 5-fluorouracil, CRMPsup mutants emerged in numbers similar to those of CRMP+ hemizygotes, survival of CRMPsup mutants was diminished at 0.03 mM 5-fluorouracil [Drosophila melanogaster, Drosophila melanogaster EP(3)3238]
Names used: CRMP [Drosophila melanogaster]; DHP [Drosophila melanogaster, Pseudomonas aeruginosa, Lachancea kluyveri, Arabidopsis thaliana, Dictyostelium discoideum, Mus musculus]; DHP-1 [Caenorhabditis elegans]; DHP-2 [Caenorhabditis elegans]

Lohkamp, B.; Andersen, B.; Piskur, J.; Dobritzsch, D. The crystal structures of dihydropyrimidinases reaffirm the close relationship between cyclic amidohydrolases and explain their substrate specificity (2006), J. Biol. Chem., 281, 13762-13776.
Organisms: Dictyostelium discoideum, Lachancea kluyveri
Protein: pyd2 (Q55DL0) [Dictyostelium discoideum]; PYD2 (Q9P903) [Lachancea kluyveri]
Substrates and products: 5,6-dihydrothymine + H2O -> 3-(carbamoylamino)-2-methylpropanoic acid [Lachancea kluyveri, Dictyostelium discoideum]; 5,6-dihydrouracil + H2O -> N-carbamoyl-beta-alanine [Lachancea kluyveri, Dictyostelium discoideum]; 5,6-dihydrouracil + H2O -> N-carbamyl-beta-alanine [Lachancea kluyveri, Dictyostelium discoideum]; N-carbamoyl-beta-alanine + H2O -> ? [Lachancea kluyveri, Dictyostelium discoideum]
Metals and ions: Zn2+ (catalytic di-zinc center embedded by a (beta/alpha)8-barrel structural core, accompanied by a smaller beta-sandwich domain) [Lachancea kluyveri, Dictyostelium discoideum]; Zn2+ (contains a di-zinc center) [Lachancea kluyveri, Dictyostelium discoideum]
Subunits: homotetramer (structure solved by molecular replacement, corresponding to the native state of the enzyme in solution) [Lachancea kluyveri]; tetramer [Dictyostelium discoideum]; tetramer (x-ray crystallography) [Lachancea kluyveri, Dictyostelium discoideum]
Storage: -20°C, HEPES buffer, pH 8.0, 3% glycerol [Lachancea kluyveri]
Crystal structure: equilibration, at 2.4 A resolution [Lachancea kluyveri]; with 100 mM Bistris, pH 6.5, 20% (w/v) PEG 3350, and 100 mM trisodium citrate [Lachancea kluyveri, Dictyostelium discoideum]; X-ray structure at at 2.05 A resolution [Dictyostelium discoideum]
Names used: DHPase [Lachancea kluyveri, Dictyostelium discoideum]; dihydropyrimidine amidohydrolase [Lachancea kluyveri, Dictyostelium discoideum]

Huang, J.H.; Hsu, W.H.; Chen, C.W Effects of culturing conditions on production of D-hydantoinase from Escherichia coli (2004), J. Microbiol. Immunol. Infect., 37, 313-321.
Organisms: Agrobacterium tumefaciens, Agrobacterium tumefaciens DUL-DH101
Protein: DUL-DH101 [Agrobacterium tumefaciens, Agrobacterium tumefaciens DUL-DH101]
Molecular weight: 60000 Da (SDS-PAGE, corresponding to subunit of the enzyme) [Agrobacterium tumefaciens]
Temperature optimum: 27 °C [Agrobacterium tumefaciens]
Storage: -30°C, Luria-Bertani medium, 40% (v/V) glycerol [Agrobacterium tumefaciens]
Cloning: expression in Escherichia coli NovaBlue [Agrobacterium tumefaciens]
Purification: 6-His-tagged enzyme was purified to homgeneity by His-Bind resin affinity chromatography [Agrobacterium tumefaciens]
Names used: D-hydantoinase [Agrobacterium tumefaciens]

Radha Kishan, K.V.; Vohra, R.M.; Ganesan, K.; Agrawal, V.; Sharma, V.M.; Sharma, R. Molecular structure of D-hydantoinase from Bacillus sp. AR9: evidence for mercury inhibition (2005), J. Mol. Biol., 347, 95-105.
Organisms: Bacillus sp. (in: Bacteria), Bacillus sp. (in: Bacteria) AR9, Geobacillus stearothermophilus, Paenarthrobacter aurescens, Ralstonia pickettii, Thermus sp.
Protein: AR9 [Bacillus sp. (in: Bacteria), Bacillus sp. (in: Bacteria) AR9]
Substrates and products: 5,6-dihydrouracil + H2O -> 3-ureidopropanoate (26% relative enzyme activity) [Bacillus sp. (in: Bacteria), Bacillus sp. (in: Bacteria) AR9]; DL-p-hydroxyphenylhydantoin + H2O -> N-carbamoyl-D-hydroxyphenylglycine (19% relative enzyme activity) [Bacillus sp. (in: Bacteria), Bacillus sp. (in: Bacteria) AR9]; DL-phenylhydantoin + H2O -> N-carbamoyl-D-phenylglycine (39.9% relative enzyme activity) [Bacillus sp. (in: Bacteria), Bacillus sp. (in: Bacteria) AR9]; hydantoin + H2O -> N-carbamoyl glycine (preferred substrate, 100% relative enzyme activity) [Bacillus sp. (in: Bacteria), Bacillus sp. (in: Bacteria) AR9]
Metals and ions: Al3+ (at 2 mM 112% relative enzyme activity) [Bacillus sp. (in: Bacteria)]; Ca2+ (at 2 mM 123% relative enzyme activity) [Bacillus sp. (in: Bacteria)]; Co2+ (at 2 mM 162% relative enzyme activity) [Bacillus sp. (in: Bacteria)]; Cu2+ (at 2 mM 103% relative enzyme activity) [Bacillus sp. (in: Bacteria)]; Hg2+ (at 2 mM 0% relative enzyme activity) [Bacillus sp. (in: Bacteria)]; Mg2+ (at 2 mM 116% relative enzyme activity) [Bacillus sp. (in: Bacteria)]; Mn2+ (at 2 mM 116% relative enzyme activity, two manganese ions modelled in the active site) [Bacillus sp. (in: Bacteria)]; non metal ions, 100% relative enzyme activity [Bacillus sp. (in: Bacteria)]; Ni2+ (at 2 mM 124% relative enzyme activity) [Bacillus sp. (in: Bacteria)]; Zn2+ (at 2 mM 118% relative enzyme activity) [Bacillus sp. (in: Bacteria)]
Inhibitors (-): 1,10-phenanthroline (at 1 mM 47% and at 2 mM 46% residual enzyme acitvity) [Bacillus sp. (in: Bacteria)]; diethylpyrocarbonate (at 2 mM 95% and at 5 mM 80% residual enzyme acitvity) [Bacillus sp. (in: Bacteria)]; EDTA (at 5 mM 81% and at 10 mM 71% residual enzyme acitvity) [Bacillus sp. (in: Bacteria)]; Mercuric chloride (1 mM completely abrogates activity) [Bacillus sp. (in: Bacteria)]; not inhibited by N-ethylmaleimide, iodoacetamide, iodoacetic acid, PMSF, phenylglyoxal [Bacillus sp. (in: Bacteria)]; N-bromosuccinimide (1 mM completely abrogates activity) [Bacillus sp. (in: Bacteria)]; p-hydroxymercuric benzoate (1 mM completely abrogates activity) [Bacillus sp. (in: Bacteria)]
Subunits: monomer (recombinant enzyme expressed in Escherichia coli) [Bacillus sp. (in: Bacteria)]; tetramer (purified enzyme from the native Bacillus sp. AR9 by gel filtration) [Bacillus sp. (in: Bacteria)]
Molecular weight: 210000 Da (gel filtration) [Bacillus sp. (in: Bacteria)]
Cloning: expression in Escherichia coli JM109 [Bacillus sp. (in: Bacteria)]
Names used: aaHYD [Paenarthrobacter aurescens]; bar9HYD [Bacillus sp. (in: Bacteria)]; bpHYD [Ralstonia pickettii]; bsHYD [Geobacillus stearothermophilus]; D-hydantoinase [Bacillus sp. (in: Bacteria)]; hydantoinase [Geobacillus stearothermophilus, Thermus sp., Ralstonia pickettii, Paenarthrobacter aurescens]; thHYD [Thermus sp.]

Li, J.; Li, S.; Yan, M.; Yao, Z.; Ouyang, P. Purification and biochemical characterization of D-hydantoinase and D-N-carbamoylase from Burkholderia cepacia.njut01 (2005), J. Shanghai Univers., 9, 176-183.
Organisms: Burkholderia cepacia, Burkholderia cepacia njut01
Subunits: homotetramer (4 * 52000) [Burkholderia cepacia]
Molecular weight: 52000 Da (4 * 52000) [Burkholderia cepacia]
pH optimum: 9 [Burkholderia cepacia]
pH range: 6.5-10 [Burkholderia cepacia]
Temperature range: 60 °C (unstable at higher temperature) [Burkholderia cepacia]
Names used: D-hydantoinase [Burkholderia cepacia]

Chen, H.Y.; Tsai, H. Cloning, sequencing, and expression in Escherichia coli of D-hydantoinase gene from Pseudomonas putida (1998), Ann. N. Y. Acad. Sci., 864, 234-237.
Organisms: Pseudomonas putida, Pseudomonas putida 7711-2
Substrates and products: DL-5-(p-hydroxyphenyl)hydantoin + H2O -> N-carbamoyl-p-hydroxyphenylglycine [Pseudomonas putida, Pseudomonas putida 7711-2]
Molecular weight: 52500 Da (calculated from sequence of cDNA) [Pseudomonas putida]
Cloning: expressed in Escherichia coli strain DG116 [Pseudomonas putida]
Names used: D-hydantoinase [Pseudomonas putida]

West, T.P. Pyrimidine base catabolism in Pseudomonas putida biotype B (2001), Antonie van Leeuwenhoek, 80, 163-167.
Organisms: Pseudomonas putida
Protein: biotype B, strain ATCC 17536
Substrates and products: dihydrothymine + H2O -> N-carbamoyl-beta-aminoisobutyric acid; dihydrouracil + H2O -> N-carbamoyl-beta-alanine
Inhibitors (-): chloramphenicol (10.5fold reduced activity in chloramphenicol-treated cells)
Specific activity: 0.00569 µmol/min/mg (at 30°C)

Chien, H.R.; Jih, Y.L.; Yang, W.Y.; Hsu, W.H. Identification of the open reading frame for the Pseudomonas putida D-hydantoinase gene and expression of the gene in Escherichia coli (1998), Biochim. Biophys. Acta, 1395, 68-77.
Organisms: Pseudomonas putida, Pseudomonas putida CCRC 12857 / ATCC 950
Protein: dht (Q59699) [Pseudomonas putida, Pseudomonas putida CCRC 12857 / ATCC 950]
Substrates and products: DL-5-(p-hydroxyphenyl)hydantoin + H2O -> N-carbamoyl-p-hydroxyphenylglycine [Pseudomonas putida, Pseudomonas putida CCRC 12857 / ATCC 950]
Molecular weight: 53400 Da (deduced from sequence of cDNA) [Pseudomonas putida]; 55000 Da (SDS-PAGE) [Pseudomonas putida]
Cloning: expressed in Escherichia coli strains strains BL21 DE3 and JM109 (as a His-tagged enzyme) [Pseudomonas putida]
Names used: D-hydantoinase [Pseudomonas putida]

Martinez-Rodriguez, S.; Gonzalez-Ramirez, L.A.; Clemente-Jimenez, J.M.; Rodriguez-Vico, F.; Las Heras-Vazquez, F.J.; Gavira, J.A.; Garcia-Ruiz, J.M. Crystallization and preliminary crystallographic studies of the recombinant dihydropyrimidinase from Sinorhizobium meliloti CECT4114 (2006), Acta Crystallogr. Sect. F, 62, 1223-1226.
Organisms: Sinorhizobium meliloti, Sinorhizobium meliloti CECT4114
Protein: dhp (Q0PQZ5) [Sinorhizobium meliloti, Sinorhizobium meliloti CECT4114]
Substrates and products: 5,6-dihydrothymine + H2O -> ? [Sinorhizobium meliloti, Sinorhizobium meliloti CECT4114]; 5,6-dihydrouracil + H2O -> 3-ureidopropionate [Sinorhizobium meliloti, Sinorhizobium meliloti CECT4114]; DL-5-isopropylhydantoin + H2O -> N-carbamoyl-D-valine [Sinorhizobium meliloti, Sinorhizobium meliloti CECT4114]
Subunits: tetramer (x-ray crystallography) [Sinorhizobium meliloti]
Molecular weight: 200000 Da (gel filtration) [Sinorhizobium meliloti]
Crystal structure: hanging drop vapour diffusion method with 4.0 M sodium formate, 0.1 M sodium acetate pH 4.6 as precipitant in the presence of agarose at 0.1% (w/v) [Sinorhizobium meliloti]
Cloning: expressed in Escherichia coli BL21 cells [Sinorhizobium meliloti]
Purification: Talon metalaffinity resin column chromatography and Superdex 200 gel filtration [Sinorhizobium meliloti]
Names used: SmelDhp (possesses both hydantoinase and dihydropyrimidinase activities) [Sinorhizobium meliloti]

Zhang, X.; Niu, L.; Shi, Y.; Yuan, J. The flexibility of the non-conservative region at the C terminus of D-hydantoinase from Pseudomonas putida YZ-26 is extremely limited (2008), Appl. Biochem. Biotechnol., 144, 237-247.
Organisms: Pseudomonas putida, Pseudomonas putida YZ-26
Natural substrates and products: catalyzes the hydrolysis of 5-monosubstituted hydantoin to enantionmeric N-carbamoyl-amino acids [Pseudomonas putida, Pseudomonas putida YZ-26]
Substrates and products: hydantoin + H2O -> N-carbamoyl glycine [Pseudomonas putida, Pseudomonas putida YZ-26]; hydantoin + H2O -> N-carbamoylglycine [Pseudomonas putida, Pseudomonas putida YZ-26]
Metals and ions: Mn2+ (96% residual activity at 1 mM) [Pseudomonas putida]; Mn2+ (compared to wild-type without metal ions, 1 mM Mn2+ enhances the activity up to 200% for wild-type enzyme P479 and to 400500% for truncates mutants P477, P476, P475 and mutant R479D) [Pseudomonas putida]; binding sites of Zn2+ and Mn2+ may locate at different regions on the enzyme [Pseudomonas putida]; Zn2+ (compared to wild-type without metal ions, 1 mM Zn2+ attenuates the enzymatic activity down to 60% for wild-type enzyme P479 and to more than 90% for mutants R479D and truncated mutants P477, P476 and P475) [Pseudomonas putida]; Zn2+ (Zn2+-binding enzyme) [Pseudomonas putida]
Inhibitors (-): Zn2+ (60% increase of activity at 1 mM) [Pseudomonas putida]
Specific activity: 0.01 U/ml cells, mutant DELTA474-479 [Pseudomonas putida]; 0.06 U/ml cells, mutant R479A [Pseudomonas putida]; 1.32 U/ml cells, mutant DELTA477-479 [Pseudomonas putida]; 1.33 U/ml cells, mutant DELTA478-479 [Pseudomonas putida]; 1.40 U/ml cells, mutant DELTA475-479 [Pseudomonas putida]; 1.48 U/ml cells, mutant DELTA476-479 [Pseudomonas putida]; 1.73 U/ml cells, mutant R479D [Pseudomonas putida]; 2.12 U/ml cells, mutant DELTA479 [Pseudomonas putida]; no activity in mutant P474, free enzyme [Pseudomonas putida]; no activity in mutant R479A, free enzyme [Pseudomonas putida]; only the last four residues can be deleted without significantly affecting the enzyme activity [Pseudomonas putida]; 6.6 µmol/min/mg (mutant P477, free enzyme) [Pseudomonas putida]; 8.1 µmol/min/mg (mutant P476, free enzyme) [Pseudomonas putida]; 8.41 µmol/min/mg (purified mutant enzyme R479D, at 37°C) [Pseudomonas putida]; 8.41 µmol/min/mg (mutant R479D, free enzyme) [Pseudomonas putida]; 9.32 µmol/min/mg (mutant P478, ifree enzyme) [Pseudomonas putida]; 10.75 µmol/min/mg (purified wild type enzyme, at 37°C) [Pseudomonas putida]; 10.75 µmol/min/mg (mutant P479, free enzyme) [Pseudomonas putida]; 613 µmol/min/mg (mutant P475, free enzyme) [Pseudomonas putida]
Variants: DELTA474-479 (C-terminally truncated mutant, expressed in the form of random aggregates without any activity) [Pseudomonas putida]; DELTA475-479 (C-terminally truncated mutant, dissociated into the monomeric state, the activity is largely retained) [Pseudomonas putida]; DELTA476-479 (C-terminally truncated mutant, dissociated into the monomeric state, the activity is largely retained) [Pseudomonas putida]; DELTA477-479 (C-terminally truncated mutant, dissociated into the monomeric state, the activity is largely retained) [Pseudomonas putida]; DELTA478-479 (C-terminally truncated mutant, dissociated into the monomeric state, the activity is largely retained) [Pseudomonas putida]; the truncated mutants P478, P477, P476, and P475 are dissociated into the monomeric state, but their activities are largely retained (86.7-57.0% of wild type activity) [Pseudomonas putida]; the flexibility of the non-conservative region at the C-terminus is quite limited implying that the intact enzyme structure is essential for enzyme activity [Pseudomonas putida]; several truncated mutants (P478, P477, P476, and P475) are dissociated into the monomeric state as well, but their activities are largely retained, the relative activities of mutants is about twice as that of the wild type enzyme at pH 6.0 and pH 10.0 [Pseudomonas putida]; R474 (mutant is expressed in the form of random aggregates without any activity) [Pseudomonas putida]; R479A (mutant is expressed in the form of random aggregates without any activity) [Pseudomonas putida]; R479A (expressed in the form of random aggregates without any activity) [Pseudomonas putida]; R479A (the mutant is expressed in the form of random aggregates without any activity, the relative activity of mutant is about twice as that of the wild type enzyme at pH 6.0 and pH 10.0) [Pseudomonas putida]; R479D (dissociates into the monomeric state but 78.2% retains activity of the wild type enzyme) [Pseudomonas putida]; R479D (dissociated into the monomeric state, activity is largely retained) [Pseudomonas putida]; R479D (the C-terminal-substituted enzyme is dissociated into the monomeric state, but the activity is largely retained, the relative activity of mutant is about twice as that of the wild type enzyme at pH 6.0 and pH 10.0) [Pseudomonas putida]
Subunits: dimer [Pseudomonas putida]; dimer (wild-type P479, determined by gel filtration) [Pseudomonas putida]; homodimer (2 * 54000, SDS-PAGE) [Pseudomonas putida]; monomer (mutant enzymes R479D, P478, P477, P476, P475, and P474, determined by size-exclusion chromatography) [Pseudomonas putida]
Molecular weight: 54000 Da (SDS-PAGE) [Pseudomonas putida]; 54000 Da (molecular weight of the monomer enzyme and its mutants evaluated by SDS-PAGE, molecular weight of their native forms are determined by gel filtration) [Pseudomonas putida]; 110000 Da (SDS-PAGE) [Pseudomonas putida]
pH optimum: 8 (mutants) [Pseudomonas putida]; 8-9 [Pseudomonas putida]
pH range: 7-8 (wild-type enzyme, 100% activity) [Pseudomonas putida]
Temperature optimum: 37 °C (assay at) [Pseudomonas putida]
pH stability: pH stability of mutant enzymes R479D and C-terminally truncated mutants P477, P476, and P475 is significantly higher than that of the wild-type enzyme at both acidic and basic sides. [Pseudomonas putida]; The influence of pH, either on the wild-type enzyme or on mutants, is close to the optimal pH from pH 8.0 to 9.0 [Pseudomonas putida]; The relative activity of mutants is about twice as that of the wild-type enzyme at pH 6.0 and pH 10.0 [Pseudomonas putida]
Thermal stability: The thermal stability of mutant entyme P479 is higher than that of all mutants under the same conditions. The oligomeric D-hydantoinase may be less flexible and resist the thermal inactivation. The monomer enzyme has less these interaction forces that may affect its stability under the externally environmental factors. [Pseudomonas putida]
Cloning: a series of mutants of the enzyme with the C-terminal residues either deleted or substituted are prepared, expression in Escherichia coli [Pseudomonas putida]; expressed in Escherichia coli BL21 (DE3) cells [Pseudomonas putida]
Purification: purification of mutants by a two-step chromatography, an ion exchange chromatography following by a hydrophobic chromatography [Pseudomonas putida]; Q-Sepharose column chromatography, ammonium sulfate precipitation, and phenyl-Sepharose column chromatography [Pseudomonas putida]; Q-Sepharose Fast Flow chromatography and Phenyl-Sepharose Fast Flow column chromatography [Pseudomonas putida]
Application: industry (production of optically pure D-amino acids that are key intermediates in the synthesis of commercial products such as beta-lactam semisynthetic antibiotics, peptides, hormones, pyretroids and pesticides) [Pseudomonas putida]
Names used: D-hydantoinase [Pseudomonas putida]; DHP [Pseudomonas putida]; P479 [Pseudomonas putida]